A biosynthetic gene cluster
Organism: Aspergillus ochraceus (NCBI taxon 40380)
Biosynthetic class: PKS
Locus: AY540947.1
Annotation: completeness unknown, quality questionable.

Genes, in cluster order
- AAS98200.1: MSAS-type polyketide synthase. predicted role: biosynthetic; domain order PKS_KS(Iterative-KS) - PKS_AT - PKS_DH - PKS_KR - PKS_PP

References: PMID 19589392, doi:10.1021/acsomega.0c02489

This cluster makes asperlactone (MIBiG BGC0001273).

Compounds
- asperlactone: C9H12O4, 184.0736 Da; SMILES C[C@H]1[C@@H](O1)C2=C[C@@H](OC2=O)[C@H](C)O; bioactivity: cytotoxic at 42.9 micromolar, cytotoxic at 100.0 micromolar; database ids pubchem:156698